An enzyme class
Reactions measured:
- O2 + myo-Inositol <-> H2O + D-Glucuronate
- O2 + D-chiro-Inositol <-> H2O + D-Glucuronate

EC 1.13.99.1, inositol oxygenase (SABIO-RK enzyme)
Other names: myo-inositol:oxygen oxidoreductase; meso-inositol oxygenase; myo-inositol oxygenase; MOO
Class: Oxidoreductases > Acting on single donors with incorporation of molecular oxygen > Miscellaneous (requires further characterization)